Illustrating of the binding mechanisms of berberine with PLA2, MD2, BACE1, AB1-42, TGFBR1, and JAK2 in human cells
Advance in identified targets of berberine. Penghai Sun, et al. Front Pharmacol. 2025;16(NA). PMC11814165, F2

Illustrating of the binding mechanisms of berberine with PLA2, MD2, BACE1, Aβ1-42, TGFBR1, and JAK2 in human cells. (A) Phospholipase A2 (PLA2) converts phospholipids into arachidonic acid, which is then transformed into prostaglandin H2 (PGH2) by cyclooxygenase-1/2 (COX-1/2) and subsequently into prostaglandin D2 (PGD2) by hematopoietic prostaglandin D synthase (HPGDS). Berberine exhibits anti-inflammatory effects by inhibiting PLA2, thereby reducing arachidonic acid production. (B) Lipopolysaccharides (LPS) initiate inflammatory responses via the Toll-like receptor 4 (TLR4)/MD-2 signaling pathway. Berberine disrupts this pathway by binding to MD-2, mitigating the inflammatory response. (C) In the amyloidogenic pathway, amyloid precursor protein is cleaved by beta-secretase 1 (BACE1) to generate amyloid-beta (Aβ) peptides. The accumulation and aggregation of Aβ peptides lead to neurotoxic amyloid plaques, inducing senile plaques, apoptosis, and increased reactive oxygen species (ROS) within mitochondria. Berberine inhibits BACE1 and Aβ, exerting anti-aging and antioxidant effects. (D) Transforming growth factor-beta (TGF-β) binds to heteromeric receptor complexes composed of TGF-β receptor 1 (TGFBR1) and TGF-β receptor 2 (TGFBR2), triggering signal transduction. This leads to the phosphorylation of SMAD family members, which then migrate to the nucleus to regulate gene expression. Berberine inhibits the binding of TGF-β to its receptor complex, reducing the expression of inflammatory genes, including RORγt, RORα, and IL-22. Additionally, berberine inhibits the phosphorylation of STAT proteins by inhibiting Janus kinase 2 (JAK2), further exerting anti-inflammatory effects

Text mining of the figure suggests these Homo sapiens genes: MYD88, MT-CO1, TLR4, APP, BACE1, TGFBR1
